IL20RB: pathway-derived functional interactions
Reactome functional interaction network. Organism: Homo sapiens.

- IL20RB is acted on by [expression control] IRF4, RAD21.
- IL20RB is functionally linked, without direction, to [same complex, shared input] IL19, IL20, IL20RA, IL24, JAK1, STAT1, STAT3.
- IL20RB is functionally linked, without direction, to [same complex] IL22RA1.